Mycothiol biosynthesis in Mycobacterium tuberculosis
Subsystem of Rienksma2014 - Genome-scale constraint-based metabolic model of M.tuberculosis (BioModels MODEL1411110000), a genome-scale metabolic model of Mycobacterium tuberculosis. It holds 5 reactions and 4 genes.

- H2O + 1-O-(2-Acetamido-2-deoxy-alpha-D-glucopyranosyl)-1D-myo-inositol 3-phosphate <-> Orthophosphate + 1-O-[2-(Acetylamino)-2-deoxy-alpha-D-glucopyranosyl]-D-myo-Inositol in the cytoplasm. MNXR21171, no gene assigned.
- H2O + 1-O-[2-(Acetylamino)-2-deoxy-alpha-D-glucopyranosyl]-D-myo-Inositol -> Acetate + 1-O-(2-Amino-2-deoxy-alpha-D-glucopyranosyl)-1D-myo-inositol in the cytoplasm. R09651, encoded by Rv1170.
- ATP + L-Cysteine + 1-O-(2-Amino-2-deoxy-alpha-D-glucopyranosyl)-1D-myo-inositol -> Diphosphate + AMP + 1-O-[2-(L-Cysteinamido)-2-deoxy-alpha-D-glucopyranosyl]-1D-myo-inositol in the cytoplasm. R09591 (EC 6.3.1.13), encoded by Rv2130c.
- Acetyl-CoA + 1-O-[2-(L-Cysteinamido)-2-deoxy-alpha-D-glucopyranosyl]-1D-myo-inositol -> CoA + Mycothiol in the cytoplasm. R09622 (EC 2.3.1.189), encoded by Rv0819.
- H2O + Mycothiol -> 1-O-(2-Amino-2-deoxy-alpha-D-glucopyranosyl)-1D-myo-inositol + N-acetyl-L-cysteine in the cytoplasm. MCA, encoded by Rv1082.

Genes: Rv1170, Rv1082, Rv0819, Rv2130c